One subsystem of Nogales2020 - Genome-scale metabolic network of Pseudomonas putida (iJN1462) (BioModels BIOMD0000001093), a genome-scale metabolic model of Pseudomonas putida: 4 reactions and 7 genes.
The model assigns no subsystems; reactions are grouped by the KEGG pathway of their KEGG reaction, so a group may be only a fragment of its pathway.

reaction | equation | compartment | EC | gene rule | PMID
Homogentisateoxygen 1 2 oxidoreductase  decyclizing | Homogentisate + O2 => 4 Maleylacetoacetate + H+ | cytosol | 1.13.11.5 | hmgA | -
Maleylacetoacetate isomerase | 4 Maleylacetoacetate => 4 Fumarylacetoacetate | cytosol | 5.2.1.2 | hmgC | -
Fumarylacetoacetase | 4 Fumarylacetoacetate + H2O => Acetoacetate + Fumarate + H+ | cytosol | 3.7.1.2 | hmgB | -
Aldehyde dehydrogenase (phenylacetaldehyde, NAD) | H2O + NAD+ + Phenylacetaldehyde => 2 H+ + NADH + Phenylacetic acid | cytosol | 1.2.1.5, 1.2.1.39 | aldB-II or (peaE and PP_3464 and PP_3465) | -

Genes: hmgB, hmgA, hmgC, aldB-II, peaE, PP_3464, PP_3465

Subsystem: Styrene degradation